PICK1: pathway-derived functional interactions
Reactome functional interaction network. Organism: Homo sapiens.

- PICK1 inhibits (-) [inhibition, shared input] GRIA1, GRIA2, GRIA3, GRIA4, GRIP1, GRIP2.
- PICK1 inhibits (-) and is acted on by [catalysis, inhibition] NSF.
- PICK1 is acted on by [catalysis] PRKCA, PRKCB, PRKCG.
- PICK1 is functionally linked, without direction, to [same complex, same reaction, shared input] TSPAN7.
- PICK1 is functionally linked, without direction, to [shared input] AP2A1, AP2A2, AP2B1, AP2M1, AP2S1.